Pam (MGI:MGI:97475)
GO-CAM causal activity model. Organism: Mus musculus.

Annotated activities:
- Pam acts causally upstream of or within peptide metabolic process [PMID 10219055]
- Pam has peptidylglycine monooxygenase activity [PMID 10219055]
Other statements:
- Pam (located in cytosol) [PMID 10219055]
- Pam (located in plasma membrane) [PMID 10219055]